microRNA: mmu-miR-1927
Species: Mus musculus
Database: miRTarBase
Content: experimentally tested microRNA to target interactions; genes are those of the organism named

Weak evidence from HITS-CLIP, PMID 21258322 (31):
- Scd1 (stearoyl-Coenzyme A desaturase 1)
- Sin3a (SIN3 transcription regulator family member A)
- Clca3a2 (chloride channel accessory 3A2)
- Sap18 (Sin3A-associated polypeptide 18)
- Tcf25 (transcription factor 25 (basic helix-loop-helix))
- Trappc13 (trafficking protein particle complex 13)
- Klrk1 (killer cell lectin-like receptor subfamily K, member 1)
- Llgl1 (LLGL1 scribble cell polarity complex component)
- Rwdd4a (RWD domain containing 4A)
- Xpnpep3 (X-prolyl aminopeptidase 3, mitochondrial)
- Idi2 (isopentenyl-diphosphate delta isomerase 2)
- Moap1 (modulator of apoptosis 1)
- Chrnb4 (cholinergic receptor, nicotinic, beta polypeptide 4)
- Ajuba (ajuba LIM protein)
- Rbm14 (RNA binding motif protein 14)
- Kcnj5 (potassium inwardly-rectifying channel, subfamily J, member 5)
- Zfp113 (zinc finger protein 113)
- Trim43b (tripartite motif-containing 43B)
- Ccdc157 (coiled-coil domain containing 157)
- Rft1 (RFT1 homolog)
- Rgs9bp (regulator of G-protein signalling 9 binding protein)
- Zfp952 (zinc finger protein 952)
- Ddx27 (DEAD box helicase 27)
- Mfsd2b (MFSD2 lysolipid transporter B, sphingolipid)
- Dcaf10 (DDB1 and CUL4 associated factor 10)
- Kalrn (kalirin, RhoGEF kinase)
- Ston2 (stonin 2)
- Mtfmt (mitochondrial methionyl-tRNA formyltransferase)
- Cnr2 (cannabinoid receptor 2)
- Mettl21e (methyltransferase like 21E)
- Acmsd (amino carboxymuconate semialdehyde decarboxylase)

Weak evidence from HITS-CLIP, PMID 23142080 (2):
Sertad2, Zfp26

Weak evidence from HITS-CLIP, PMID 23597149 (1):
- Serpinf2 (serine (or cysteine) peptidase inhibitor, clade F, member 2)

Weak evidence from HITS-CLIP, PMID 25083871 (7):
Mbp, Il17re, Cpm, Sos1, Dnajb1, S1pr3, Nufip2
